Pathway: auxin conjugation
Organism: Arabidopsis thaliana (Mouse-ear cress)

Class: Plant hormone metabolism

Member: UDP-glycosyltransferase 75B1, gene UGT75B1 (At1g05560), UniProt Q9LR44, EC 2.4.1.-, 2.4.1.121
  (indol-3-yl)acetate + UDP-alpha-D-glucose = 1-O-(indol-3-ylacetyl)-beta-D-glucose + UDP [RHEA:14921]
  Location: Cytoplasm, perinuclear region. Cytoplasm, cytoskeleton, phragmoplast
  Function: Possesses low catalytic activity on indole-3-acetic acid (IAA) in vitro. May transfer UDP-glucose from sucrose synthase to callose synthase for the synthesis of callose at the forming cell plate during cytokinesis. Has high affinity for 4-aminobenzoate. Catalyzes the formation of 4-aminobenzoate glucose ester which represents a storage form of 4-aminobenzoate in the vacuole. Is the major source of this activity in the plant. Also active in vitro on benzoates and benzoate derivatives.
Member: UDP-glycosyltransferase 75B2, gene UGT75B2 (At1g05530), UniProt Q9ZVY5, EC 2.4.1.-, 2.4.1.121
  (indol-3-yl)acetate + UDP-alpha-D-glucose = 1-O-(indol-3-ylacetyl)-beta-D-glucose + UDP [RHEA:14921]
  Function: Possesses low catalytic activity in vitro. Also active as glucosyltransferase in vitro on benzoates and benzoate derivatives.
